Organism: Methylococcus capsulatus (strain ATCC 33009 / NCIMB 11132 / Bath)

Sub-pathway: protoheme from protoporphyrin-IX
Step 1 of 1: Ferrochelatase, gene hemH (MCA1671), UniProt Q607T4, EC 4.98.1.1
  heme b + 2 H(+) = protoporphyrin IX + Fe(2+) [RHEA:22584]
  Location: Cytoplasm
  Evidence for the pathway: by sequence model

Pathway: protoheme biosynthesis (porphyrin-containing compound metabolism) in Methylococcus capsulatus (strain ATCC 33009 / NCIMB 11132 / Bath).
